BASIC_REGION_LEUCINE_ZIPPER_(BZIP)_TRANSCRIPTION_FACTOR
Arabidopsis thaliana, PlantGSEA

basic region leucine zipper (bZIP) Transcription Factor

Collection: other

Genes (72):
- ABF1 (abscisic acid responsive element-binding factor 1)
- ABF2 (abscisic acid responsive elements-binding factor 2)
- ABF3 (abscisic acid responsive elements-binding factor 3)
- ABF4 (ABRE binding factor 4)
- ABI5 (Basic-leucine zipper (bZIP) transcription factor family protein)
- AHBP-1B (bZIP transcription factor family protein)
- AREB3 (ABA-responsive element binding protein 3)
- AT1G06070 (Basic-leucine zipper (bZIP) transcription factor family protein)
- AT1G19490 (Basic-leucine zipper (bZIP) transcription factor family protein)
- AT2G12900 (Basic-leucine zipper (bZIP) transcription factor family protein)
- AT2G13150 (Basic-leucine zipper (bZIP) transcription factor family protein)
- AT2G21230 (Basic-leucine zipper (bZIP) transcription factor family protein)
- AT2G21235 (Basic-leucine zipper (bZIP) transcription factor family protein)
- AT2G24340 (sequence-specific DNA binding transcription factor)
- AT2G31370 (Basic-leucine zipper (bZIP) transcription factor family protein)
- AT2G40620 (Basic-leucine zipper (bZIP) transcription factor family protein)
- AT4G38900 (Basic-leucine zipper (bZIP) transcription factor family protein)
- AT5G07160 (Basic-leucine zipper (bZIP) transcription factor family protein)
- AT5G42910 (Basic-leucine zipper (bZIP) transcription factor family protein)
- AT5G44080 (Basic-leucine zipper (bZIP) transcription factor family protein)
- bZIP (basic leucine-zipper 8)
- bZIP1 (basic leucine-zipper 1)
- bZIP16 (basic region/leucine zipper transcription factor 16)
- BZIP17 (Basic-leucine zipper (bZIP) transcription factor family protein)
- bZIP19 (Basic-leucine zipper (bZIP) transcription factor family protein)
- bZIP2 (basic leucine-zipper 2)
- bZIP23 (Basic-leucine zipper (bZIP) transcription factor family protein)
- BZIP24 (basic leucine zipper 24)
- BZIP25 (basic leucine zipper 25)
- BZIP27 (basic region/leucine zipper motif 27)
- BZIP28 (Basic-leucine zipper (bZIP) transcription factor family protein)
- bZIP3 (basic leucine-zipper 3)
- BZIP34 (Basic-leucine zipper (bZIP) transcription factor family protein)
- bZIP4 (basic leucine-zipper 4)
- bZIP42 (basic leucine-zipper 42)
- bZIP43 (basic leucine-zipper 43)
- bZIP44 (basic leucine-zipper 44)
- bZIP48 (basic leucine-zipper 48)
- BZIP49 (basic region/leucine zipper motif protein 49)
- bZIP5 (basic leucine-zipper 5)
- bZIP52 (basic leucine-zipper 52)
- BZIP53 (basic region/leucine zipper motif 53)
- bZIP58 (basic leucine-zipper 58)
- bZIP6 (basic leucine-zipper 6)
- BZIP60 (basic region/leucine zipper motif 60)
- BZIP61 (Basic-leucine zipper (bZIP) transcription factor family protein)
- bZIP68 (basic region/leucine zipper transcription factor 68)
- bZIP7 (basic leucine-zipper 7)
- bZIP70 (basic leucine-zipper 70)
- bZIP75 (basic leucine-zipper 75)
- BZIP9 (basic leucine zipper 9)
- BZO2H1 (bZIP transcription factor family protein)
- BZO2H3 (bZIP transcription factor family protein)
- DPBF2 (Basic-leucine zipper (bZIP) transcription factor family protein)
- EEL (Basic-leucine zipper (bZIP) transcription factor family protein)
- FD (Basic-leucine zipper (bZIP) transcription factor family protein)
- GBF2 (G-box binding factor 2)
- GBF3 (G-box binding factor 3)
- GBF4 (G-box binding factor 4)
- GBF6 (G-box binding factor 6)
- HY5 (Basic-leucine zipper (bZIP) transcription factor family protein)
- HYH (HY5-homolog)
- OBF5 (OCS-element binding factor 5)
- PAN (bZIP transcription factor family protein)
- TGA1 (bZIP transcription factor family protein)
- TGA10 (bZIP transcription factor family protein)
- TGA3 (transcription factor TGA3)
- TGA4 (TGACG motif-binding factor 4)
- TGA6 (TGACG motif-binding factor 6)
- TGA7 (bZIP transcription factor family protein)
- TGA9 (bZIP transcription factor family protein)
- VIP1 (VIRE2-interacting protein 1)
